Pathway figure: Nitrogen Advanced Treatment of Urban Sewage by Denitrification Deep-Bed Filter: Removal Performance and Metabolic Pathway
Paper: Nitrogen Advanced Treatment of Urban Sewage by Denitrification Deep-Bed Filter: Removal Performance and Metabolic Pathway. Xiao Huang, et al. Front Microbiol. 2021;12:811697. PMC8825488, F6

Caption: Nitrogen cycle related key enzymes along the DN-DBF depth.
